# Golgi resident protein GCP60
KEGG ortholog K23935
Symbol: ACBD3

## Pathways
  Salmonella infection (map05132)

## Genes in model organisms
  Homo sapiens (human): ACBD3
  Mus musculus (house mouse): Acbd3
  Drosophila melanogaster (fruit fly): CG14232
  Caenorhabditis elegans (nematode): Y41E3.7
  Rattus norvegicus (rat): Acbd3
  Danio rerio (zebrafish): acbd3, zgc:162964

## Cross-references
  GO: 0000062

## References
  Sohda M et al. Identification and characterization of a novel Golgi protein, GCP60, that interacts with the integral membrane protein giantin. J Biol Chem 276:45298-306 (2001) PMID:11590181
